Lipopolysaccharide biosynthesis in Herminiimonas arsenicoxydans

Class: Bacterial outer membrane biogenesis

Member: 3-deoxy-manno-octulosonate cytidylyltransferase, gene kdsB (HEAR2488), UniProt A4G7X9, EC 2.7.7.38
  3-deoxy-alpha-D-manno-oct-2-ulosonate + CTP = CMP-3-deoxy-beta-D-manno-octulosonate + diphosphate [RHEA:23448]
  Location: Cytoplasm
  Function: Activates KDO (a required 8-carbon sugar) for incorporation into bacterial lipopolysaccharide in Gram-negative bacteria.
  Evidence for the pathway: by sequence model
